Disease: Hao-Fountain syndrome
KEGG disease H02528
Category: Congenital malformation

Hao-Fountain syndrome (HAFOUS) is a neurodevelopmental disorder with speech delays, altered behavior, and neurologic anomalies. HAFOUS is caused by mutations in USP7 that encodes deubiquitinating enzyme.

[Genes]
- USP7 (ubiquitin specific peptidase 7)

[Pathways]
- FoxO signaling pathway (hsa04068)

[Networks]
- Epigenetic regulation by Polycomb complexes (nt06523)

[Classification]
- Human diseases in ICD-11 classification > 20 Developmental anomalies > LD90  Conditions with disorders of intellectual development as a relevant clinical feature
- Pathway-based classification of diseases > Cellular process > nt06523  Epigenetic regulation by Polycomb complexes

[Cross-references]
- ICD-11: LD90.Y
- OMIM: 616863

[References]
- Fountain MD et al. Pathogenic variants in USP7 cause a neurodevelopmental disorder with speech delays, altered behavior, and neurologic anomalies. Genet Med 21:1797-1807 (2019) doi:10.1038/s41436-019-0433-1
- Hao YH et al. USP7 Acts as a Molecular Rheostat to Promote WASH-Dependent Endosomal Protein Recycling and Is Mutated in a Human Neurodevelopmental Disorder. Mol Cell 59:956-69 (2015) doi:10.1016/j.molcel.2015.07.033
